Clca3a1 (MGI:MGI:1316732)
GO-CAM causal activity model. Organism: Mus musculus.

Annotated activities:
- Clca3a1 has intracellularly calcium-gated chloride channel activity [direct assay: PMID 9822685]
- Clca3a1 acts causally upstream of or within chloride transport [direct assay: PMID 9822685]
Other statements:
- Clca3a1 (located in plasma membrane) [direct assay: PMID 4309975]